Lysine-specific demethylase 2A (gene KDM2A, UniProt Q9Y2K7, HMDBP09184, locus 11q13.2); also called CXXC-type zinc finger protein 8, F-box and leucine-rich repeat protein 11, F-box protein FBL7, F-box protein Lilina, F-box/LRR-repeat protein 11, JmjC domain-containing histone demethylation protein 1A, [Histone-H3]-lysine-36 demethylase 1A

Organism: Homo sapiens
Type: enzyme
EC: 1.14.11.27
Location: Nucleus; nucleoplasm
General function: Involved in DNA binding
Specific function: Histone demethylase that specifically demethylates 'Lys-36' of histone H3, thereby playing a central role in histone code. Preferentially demethylates dimethylated H3 'Lys-36' residue while it has weak or no activity for mono- and tri-methylated H3 'Lys-36'. May also recognize and bind to some phosphorylated proteins and promote their ubiquitination and degradation. Required to maintain the heterochromatic state. Associates with centromeres and represses transcription of small non-coding RNAs that are encoded by the clusters of satellite repeats at the centromere. Required to sustain centromeric integrity and genomic stability, particularly during mitosis.
Domains: zf-CXXC (PF02008), F-box; (PF00646), JmjC (PF02373)

Reactions:
Protein N(6),N(6)-dimethyl-L-lysine + Oxoglutaric acid + Oxygen = protein N(6)-methyl-L-lysine + Succinic acid + Formaldehyde + CO(2) (experimental data)
Protein N(6)-methyl-L-lysine + Oxoglutaric acid + Oxygen = protein L-lysine + Succinic acid + Formaldehyde + CO(2) (experimental data)
Protein N6,N6-dimethyl-L-lysine + Oxoglutaric acid + Oxygen = Protein lysine + Succinic acid + Formaldehyde + Carbon dioxide (experimental data; R10056)

Pathways:
The oncogenic action of 2-hydroxyglutarate (SMP02291); The oncogenic action of D-2-hydroxyglutarate in  Hydroxygluaricaciduria (SMP02359); The Oncogenic Action of Fumarate (SMP02295); The oncogenic action of L-2-hydroxyglutarate in  Hydroxygluaricaciduria (SMP02358); The Oncogenic Action of Succinate (SMP02292)

Associated metabolites:
Formaldehyde; L-Lysine; Oxoglutaric acid; Oxygen; Succinic acid; Carbon dioxide

Gene Ontology:
Biological process: histone H3-K36 demethylation; transcription, DNA-dependent; regulation of transcription, DNA-dependent
Cellular component: nuclear chromatin; nucleoplasm
Function: cation binding; dna binding; ion binding; metal ion binding; binding; transition metal ion binding; zinc ion binding; protein binding; nucleic acid binding
Molecular function: metal ion binding; zinc ion binding; oxidoreductase activity, acting on single donors with incorporation of molecular oxygen, incorporation of two atoms of oxygen; unmethylated CpG binding; histone demethylase activity (H3-K36 specific)

References:
PMID 15489334, PMID 18669648, PMID 19690332, PMID 17081983, PMID 17924679, PMID 17525332, PMID 12168954, PMID 17974005, PMID 18220336, PMID 10231032, PMID 19367720, PMID 11214971, PMID 10945468, PMID 16362057, PMID 19001877, PMID 20417597